o,p'-DDT
Sus scrofa, Comparative Toxicogenomics Database, MeSH C016340

O,p'-DDT results in increased activity of protein:
- CYP19A1 (PMID 18195494)

O,p'-DDT results in decreased expression of protein:
- ESR2 (PMID 18195494)
